Purine nucleotide biosynthesis in Escherichia coli O45:K1 (strain S88 / ExPEC)

Class: Purine metabolism

Regulator: HTH-type transcriptional repressor PurR, gene purR (ECS88_1707), UniProt B7MA12
  Function: Is the main repressor of the genes involved in the de novo synthesis of purine nucleotides, regulating purB, purC, purEK, purF, purHD, purL, purMN and guaBA expression. PurR is allosterically activated to bind its cognate DNA by binding the purine corepressors, hypoxanthine or guanine, thereby effecting transcription repression.
